Candidate Homo sapiens genes, from OCR of the figure and alias matching: GAPDH, GOT1, MAL

Caption: Several H2S-sensitive metabolite changes map to redox active nodes in central carbon metabolism. Shown is a schematic of central carbon metabolism, including the glutamine-dependent reductive carboxylation pathway (green arrows) that is stimulated by H2S. Changes in metabolites are denoted by the same color scheme used in (i.e. blue and red arrows represent increases and decreases, respectively).
Paper: Hydrogen sulfide perturbs mitochondrial bioenergetics and triggers metabolic reprogramming in colon cells. Marouane Libiad, et al. J Biol Chem. 2019 Aug 9;294(32):12077-12090. PMC6690701, F8
Pathway figure: Several H2S-sensitive metabolite changes map to redox active nodes in central carbon metabolism
